# CXC
Organism: Homo sapiens
Source: ICELLNET complex, subfamily

Members (27):
1. ACKR1, ACKR3, ACKR4, CCR3, CCR5, CXCL1, CXCL10, CXCL11, CXCL12, CXCL13, CXCL14, CXCL16, CXCL2, CXCL3, CXCL5, CXCL6, CXCL8, CXCL9, CXCR1, CXCR2, CXCR3, CXCR4, CXCR5, CXCR6, PF4, PF4V1, PPBP